Reaction: sucrose (MNXM1104180) = D-fructose (MNXM1363862) + Amylose (MNXM727744)
Mass and charge balanced.
Compounds:
- sucrose (MNXM1104180; chebi:17992), C12H22O11, charge 0, SMILES OC[C@H]1O[C@@](CO)(O[C@H]2O[C@H](CO)[C@@H](O)[C@H](O)[C@H]2O)[C@@H](O)[C@@H]1O
- D-fructose (MNXM1363862; chebi:37721), C6H12O6, charge 0, SMILES OC[C@H]1OC(O)(CO)[C@@H](O)[C@@H]1O
- Amylose (MNXM727744; seedM:cpd11735), C6H10O5*2, charge 0, SMILES [*]O[C@H]1O[C@H](CO)[C@@H]([*])[C@H](O)[C@H]1O

The same reaction in each source database:
- ModelSEED: Sucrose = D-Fructose + Amylose

Names: sucrose:1,4-alpha-D-glucan 4-alpha-D-glucosyltransferase; R06052; amylosucrase
EC numbers: 2.4.1.4 (amylosucrase)
Source identifiers: ModelSEED rxn15565
MetaNetX MNXR173451
